Organism: Escherichia coli O7:K1 (strain IAI39 / ExPEC)

Member: Galactokinase, gene galK (ECIAI39_0725), UniProt B7NNH9, EC 2.7.1.6
  alpha-D-galactose + ATP = alpha-D-galactose 1-phosphate + ADP + H(+) [RHEA:13553]
  Location: Cytoplasm
  Evidence for the pathway: by sequence model

Pathway: galactose metabolism (carbohydrate metabolism) in Escherichia coli O7:K1 (strain IAI39 / ExPEC).
